Organism: Homo sapiens
Source: CORUM
Cell line: HEK293T cells
Purification: tandem affinity purification
Reference: PMID 16964240

Subunits (3):
- DDB1 (damage specific DNA binding protein 1): DNA damage-binding protein 1
- RBX1 (ring-box 1): E3 ubiquitin-protein ligase RBX1
- CUL4A (cullin 4A): Cullin-4A

Complex: Ubiquitin E3 ligase (DDB1, CUL4A, RBX1)
Ubiquitin E3 ligases covalently attach ubiquitin to a lysine residue on a target protein. Polyubiquitination marks proteins for degradation by the proteasome (PMID: 16964240). Viruses have evolved several strategies to evade the immune system of the host. Hepatitis B virus X protein, like paramyxovirus SV5-V protein, hijack the CUL4-DDB1 E3 ubiquitin ligase complex to promote polyubiquitination and rapid turnover of STAT proteins, thereby blocking the antiviral response of the host cells (PMID:19966799, PMID:10559305).
Synonyms: Ddb1-Cul4a-Roc1 complex; CUL4-DDB1 E3 ubiquitin ligase
Functions: protein binding; ubiquitin-dependent protein catabolic process; DNA damage response; protein ubiquitination; modulation by virus of host process; innate immune response; defense response to virus
